MNXR132163: reaction in the MetaNetX namespace

Reaction: Enzyme-ligand complex = Glutamine synthetase + AMP
Not balanced or not checked.
Compounds:
- Enzyme-ligand complex (MNXM162296; sabiorkM:29030)
- Glutamine synthetase (MNXM164809; sabiorkM:29031)
- AMP (MNXM728294; chebi:456215), C10H12N5O7P, charge -2, SMILES NC1=NC=NC2=C1N=CN2[C@@H]1O[C@H](COP(=O)([O-])[O-])[C@@H](O)[C@H]1O

The same reaction in each source database:
- SABIO-RK 13598: AMP + Glutamine synthetase = Enzyme-ligand complex
